Pathway figure: Steroid hormone synthesis pathways in the adrenal gland and testis
Paper: Beyond T and DHT - Novel Steroid Derivatives Capable of Wild Type Androgen Receptor Activation. Elahe A Mostaghel. Int J Biol Sci. 2014;10(6):602-613. PMC4062953, Figure 1
Candidate Homo sapiens genes, from OCR of the figure and alias matching: STAR, STS, CYP11A1, CYP17A1, HSD17B3, HSD3B2, AKR1C3, CYP11B2, CYP11B1, HSD11B2, HSD11B1

Caption: Steroid hormone synthesis pathways in the adrenal gland and testis. Steroid synthesis in the adrenal gland occurs in three zones, each with a specific complement of enzymes. The zona glomerulosa contains the enzymes necessary to produce aldosterone. The zona fasciculata and reticularis additionally express CYP17A1. The hydroxylase activity of CYP17A1 is active in the zona fasiculata resulting in the production of cortisol. Due to tissue-specific expression of the cytochrome b5 coregulator, the lyase activity of CYP17A1 is only present in the zona reticularis and drives efficient production of DHEA which is then sulfated to DHEA-S (dotted arrows indicate low activity). 17α-OH progesterone is a poor substrate for CYP17A1 lyase (dotted arrow) and thus androstenedione is formed at lower levels from this substrate than 17α-OH pregnenolone. Testicular androgen synthesis follows a similar pathway to DHEA formation as that in the zona reticularis, but due to the absence of SULT2A1, and the presence of HSD3B2 and HSD17B3, DHEA is efficiently converted to testosterone. The primary product of each zone is denoted within the darker squares (aldosterone, cortisol, DHEA-S in the adrenal gland, and testosterone from the testis). The adrenal steroids involved in the generation of novel 5α-reduced androgens with activity against the AR are depicted in the hatched boxes (DOC, 11OH-AED, 11-K-AED).
